Wiskott-Aldrich syndrome protein family member 1 (WASF1, UniProt Q92558)

Organism: Homo sapiens

Regulation
Ras-related C3 botulinum toxin substrate 1 activates (+) Wiskott-Aldrich syndrome protein family member 1